Membrane Trafficking

Organism: Homo sapiens
Source: Reactome R-HSA-199991; GO: membrane organization (GO:0061024)

The secretory membrane system allows a cell to regulate delivery of newly synthesized proteins, carbohydrates, and lipids to the cell surface, a necessity for growth and homeostasis. The system is made up of distinct organelles, including the endoplasmic reticulum (ER), Golgi complex, plasma membrane, and tubulovesicular transport intermediates. These organelles mediate intracellular membrane transport between themselves and the cell surface. Membrane traffic within this system flows along highly organized directional routes. Secretory cargo is synthesized and assembled in the ER and then transported to the Golgi complex for further processing and maturation. Upon arrival at the trans Golgi network (TGN), the cargo is sorted and packaged into post-Golgi carriers that move through the cytoplasm to fuse with the cell surface. This directional membrane flow is balanced by retrieval pathways that bring membrane and selected proteins back to the compartment of origin.
Evidence (PubMed): 11031247

Part of: Vesicle-mediated transport
Contains the pathways:
- ER to Golgi Anterograde Transport
- Intra-Golgi and retrograde Golgi-to-ER traffic
- Gap junction trafficking and regulation
- Clathrin-mediated endocytosis
- Translocation of SLC2A4 (GLUT4) to the plasma membrane
- Rab regulation of trafficking
- Endosomal Sorting Complex Required For Transport (ESCRT)
- trans-Golgi Network Vesicle Budding

Members (sub-pathways included) (611): AAK1, ACBD3, ACTR10, ACTR1A, ACTR2, ACTR3, ADRB2, AGFG1, AGPAT3, AGTR1, AKT1, AKT2, AKT3, ALPP, ALS2, ALS2CL, AMPH, ANK1, ANK2, ANK3, ANKRD27, ANKRD28, AP1B1, AP1G1, AP1G2, AP1M1, AP1M2, AP1S1, AP1S2, AP1S3, AP2A1, AP2A2, AP2B1, AP2M1, AP2S1, AP3B1, AP3S1, AP4B1, AP4E1, AP4M1, AP4S1, APOB, APP, ARCN1, AREG, ARF1, ARF3, ARF4, ARF5, ARF6, ARFGAP1, ARFGAP2, ARFGAP3, ARFIP2, ARFRP1, ARL1, ARPC1A, ARPC2, ARPC3, ARPC4, ARPC5, ARRB1, ARRB2, ASPSCR1, AVP, AVPR2, BET1, BET1L, BICD1, BICD2, BIN1, BLOC1S1, BLOC1S3, BLOC1S4, BLOC1S6, BNIP1, BTC, C2CD5, CALM1, CAPZA1, CAPZA2, CAPZA3, CAPZB, CBL, CCZ1, CCZ1B, CD3D, CD3G, CD4, CD55, CD59, CENPE, CFTR, CHM, CHML, CHMP2A, CHMP2B, CHMP3, CHMP4A, CHMP4B, CHMP4C, CHMP5, CHMP6, CHMP7, CHRM2, CLINT1, CLTA, CLTB, CLTC, CLTCL1, CLVS1, CLVS2, CNIH1, CNIH2, CNIH3, COG1, COG2, COG3, COG4, COG5, COG6, COG7, COG8, COL7A1, COPA, COPB1, COPB2, COPE, COPG1, COPG2, COPS2, COPS3, COPS4, COPS5, COPS6, COPS7A, COPS7B, COPS8, COPZ1, COPZ2, CPD, CSNK1D, CTSC, CTSZ, CTTN, CUX1, CYTH1, CYTH2, CYTH3, CYTH4, DAB2, DCTN1, DCTN2, DCTN3, DCTN4, DCTN5, DCTN6, DENND1A, DENND1B, DENND1C, DENND2A, DENND2B, DENND2C, DENND2D, DENND3, DENND4A, DENND4B, DENND4C, DENND5A, DENND5B, DENND6A, DENND6B, DNAJC6, DNASE2, DNM1, DNM2, DNM3, DTNBP1, DVL2, DYNC1H1, DYNC1I1, DYNC1I2, DYNC1LI1, DYNC1LI2, DYNLL1, DYNLL2, EGF, EGFR, EPGN, EPN1, EPN2, EPS15, EPS15L1, EREG, EXOC1, EXOC2, EXOC3, EXOC4, EXOC5, EXOC6, EXOC7, EXOC8, F5, F8, FCHO1, FCHO2, FNBP1, FNBP1L, FOLR1, FTH1, FTL, FZD4, GABARAP, GABARAPL2, GAK, GALNT1, GALNT2, GAPVD1, GBF1, GCC1, GCC2, GDI1, GDI2, GGA1, GGA2, GGA3, GJA1, GJA10, GJA3, GJA4, GJA5, GJA8, GJA9, GJB1, GJB2, GJB3, GJB4, GJB5, GJB6, GJB7, GJC1, GJC2, GJD2, GJD3, GJD4, GNS, GOLGA1, GOLGA2, GOLGA4, GOLGA5, GOLGB1, GOLIM4, GORASP1, GOSR1, GOSR2, GPS1, GRB2, GRIA1, GRK2, GRK3, HBEGF, HGS, HIP1, HIP1R, HPS1, HPS4, HSPA8, IGF2R, IL7R, INS, ITSN1, ITSN2, KDELR1, KDELR2, KDELR3, KIAA0319, KIF11, KIF12, KIF13B, KIF15, KIF16B, KIF18A, KIF18B, KIF19, KIF1A, KIF1B, KIF1C, KIF20A, KIF20B, KIF21A, KIF21B, KIF22, KIF23, KIF25, KIF26A, KIF26B, KIF27, KIF28P, KIF2A, KIF2B, KIF2C, KIF3A, KIF3B, KIF3C, KIF4A, KIF4B, KIF5A, KIF5B, KIF5C, KIF6, KIF9, KIFAP3, KIFC1, KIFC2, KLC1, KLC2, KLC3, KLC4, LDLR, LDLRAP1, LMAN1, LMAN1L, LMAN2, LMAN2L, LNPEP, LRP2, M6PR, MADD, MAN1A1, MAN1A2, MAN1C1, MAN2A1, MAN2A2, MAP1LC3B, MCFD2, MIA2, MIA3, MON1A, MON1B, MVB12A, MVB12B, MYH9, MYO1C, MYO5A, MYO6, NAA30, NAA35, NAA38, NAPA, NAPB, NAPG, NBAS, NECAP1, NECAP2, NEDD8, NSF, OCRL, OPTN, PACSIN1, PACSIN2, PACSIN3, PAFAH1B1, PAFAH1B2, PAFAH1B3, PICALM, PIK3C2A, PIP5K1C, PLA2G4A, PLA2G6, PLIN3, PPP6C, PPP6R1, PPP6R3, PREB, PRKAA2, PRKAB1, PRKAB2, PRKAG1, PRKAG2, PRKAG3, PUM1, RAB10, RAB11A, RAB11B, RAB12, RAB13, RAB14, RAB18, RAB1A, RAB1B, RAB21, RAB27A, RAB27B, RAB30, RAB31, RAB32, RAB33A, RAB33B, RAB35, RAB36, RAB38, RAB39A, RAB39B, RAB3A, RAB3GAP1, RAB3GAP2, RAB3IL1, RAB3IP, RAB41, RAB43, RAB4A, RAB5A, RAB5B, RAB5C, RAB6A, RAB6B, RAB7A, RAB7B, RAB8A, RAB8B, RAB9A, RAB9B, RABEP1, RABEPK, RABGAP1, RABGEF1, RAC1, RACGAP1, RALA, RALGAPA2, RALGAPB, REPS1, REPS2, RGP1, RHOBTB3, RHOQ, RIC1, RIN1, RIN2, RIN3, RINL, RINT1, RPS27A, SAR1B, SBF1, SBF2, SCARB2, SCFD1, SCOC, SEC13, SEC16A, SEC16B, SEC22A, SEC22B, SEC22C, SEC23A, SEC23IP, SEC24A, SEC24B, SEC24C, SEC24D, SEC31A, SEC31B, SERPINA1, SFN, SGIP1, SH3D19, SH3GL1, SH3GL2, SH3GL3, SH3KBP1, SLC18A3, SLC2A4, SLC2A8, SNAP23, SNAP29, SNAP91, SNAPIN, SNF8, SNX18, SNX2, SNX5, SNX9, SORT1, SPTA1, SPTAN1, SPTB, SPTBN1, SPTBN2, SPTBN4, SPTBN5, SRC, STAM, STAM2, STON1, STON2, STX10, STX16, STX17, STX18, STX4, STX5, STX6, STXBP3, SURF4, SYNJ1, SYNJ2, SYS1, SYT1, SYT11, SYT2, SYT8, SYT9, SYTL1, TACR1, TBC1D1, TBC1D10A, TBC1D10B, TBC1D10C, TBC1D13, TBC1D14, TBC1D15, TBC1D16, TBC1D17, TBC1D2, TBC1D20, TBC1D24, TBC1D25, TBC1D3, TBC1D4, TBC1D7, TBC1D8B, TF, TFG, TFRC, TGFA, TGOLN2, TJP1, TMED10, TMED2, TMED3, TMED7, TMED9, TMEM115, TMF1, TOR1A, TOR1B, TPD52, TPD52L1, TRAPPC1, TRAPPC10, TRAPPC11, TRAPPC12, TRAPPC13, TRAPPC2, TRAPPC2L, TRAPPC3, TRAPPC4, TRAPPC5, TRAPPC6A, TRAPPC6B, TRAPPC8, TRAPPC9, TRIP10, TRIP11, TSC1, TSC2, TSG101, TXNDC5, UBA52, UBAP1, UBB, UBC, UBQLN1, UBQLN2, ULK1, USE1, USO1, USP6NL, VAMP2, VAMP3, VAMP4, VAMP7, VAMP8, VPS25, VPS28, VPS36, VPS37A, VPS37B, VPS37C, VPS37D, VPS45, VPS4A, VPS4B, VPS51, VPS52, VPS53, VPS54, VTA1, VTI1A, WASL, WNT5A, YIPF6, YKT6, YWHAB, YWHAE, YWHAG, YWHAH, YWHAQ, YWHAZ, ZW10
Severe acute respiratory syndrome coronavirus 2 genes: E
Hepatitis C virus (isolate H77) genes: POLG